Text mining of the figure suggests these Homo sapiens genes: MAPK1, CREB1, MAPK3, CREB5, SLC15A1, GNAQ, CCK, LPAR5, ATF1, ATF2, CREB3, CREB3L4, PRKAR1A, PRKAR1B, PRKACA, CREB3L1, PRKAR2B, PRKACB, CREB3L2, CREM, PRKAR2A, PRKACG, CREB3L3

Caption: Signaling pathways activated by peptides and amino acids involved in cholecystokinin (CCK) secretion and synthesis in enteroendocrine cells. Peptides from protein gastrointestinal digestion released in the lumen stimulate CCK secretion via (1) calcium-sensing receptor (CaSR) or GPR93 activation causing an intracellular Ca2+ increase. Voltage-dependent Ca2+ channels enable an extracellular Ca2+ uptake when activated by CaSR and GPR93 or by membrane depolarization following dipeptide transport by PepT1. GPR93 activation by peptides may initiate CCK gene transcription (2) by ERK 1/2 or phosphokinase A signaling pathway activation. Other pathways are still investigated (3) and might indirectly imply PepT1 or luminal CCK-releasing factor in CCK secretion.
Paper: Protein Digestion-Derived Peptides and the Peripheral Regulation of Food Intake. Juliette Caron, et al. Front Endocrinol (Lausanne). 2017;8:85. PMC5401913, F1
Pathway figure: Signaling pathways activated by peptides and amino acids involved in cholecystokinin (CCK) secretion and synthesis in enteroendocrine cells
